MNXR198631: guanidinoacetate N-methyltransferase

Reaction: S-adenosyl-L-homocysteine + H(+) + creatine = (S)-S-adenosyl-L-methionine + guanidinoacetate
Mass and charge balanced.
EC numbers: 2.1.1.2 (guanidinoacetate N-methyltransferase)

The same reaction in each source database:
- SABIO-RK 1943: S-Adenosyl-L-methionine + Guanidinoacetate = S-Adenosyl-L-homocysteine + Creatine
